Pathway figure: Prostate cancer stem cells: the role of androgen and estrogen receptors
Paper: Prostate cancer stem cells: the role of androgen and estrogen receptors. Erika Di Zazzo, et al. Oncotarget. 2016 Jan 5;7(1):193-208. PMC4807992, F1
Text mining of the figure suggests these Homo sapiens genes: AR, SRC, RAC1, CCND1, DYRK1B
Text mining of the figure suggests these Mus musculus genes: Ar, Src, ras, Rac1, Ccnd1, Dyrk1b

Caption: The transcriptional and non-transcriptional models of androgen action in target cells are depicted. Upon ligand binding, cytoplasmic AR dimerizes and translocates into nuclei of target cells, where it activates gene transcription [, , , ]. In the extra-nuclear compartment of target cells, ligand-bound AR recruits and activates various signaling effectors, including Src, PI3-K, β1-integrin and filamin A. Stimulation of target cells with androgens triggers cell cycle progression through AR/Src/PI3-K complex assembly [, ]. Androgens also induce the assembly of AR/filamin A/β1-integrin complex. This complex activates Rac, thereby inducing motility or differentiation in target cells [, ]. Under certain conditions, the androgen-triggered AR/filamin A complex activates the Rac/dual-specificity tyrosine-phosphorylation regulated kinase 1B (DYRK1B) pathway, leading to p27 Ser10 phosphorylation and p27 stabilization. Reversible quiescence of target cells follows []. By this mechanism, androgens might offset the growth-promoting functions driven by oncogenic Ras [] or growth factors (unpublished results).
